Relations of Homo sapiens 3-Hydroxyoctadecanoyl-[acp] in Recon X, through Pathway Commons
These relations were computed from reaction records, so a cited paper may support only one of the underlying steps.

3-Hydroxyoctadecanoyl-[acp] is produced from (2E)-Octadecenoyl-[acp] [PMID 7567999]; 3-Oxostearoyl-[acp] [PMID 4452359, 6137188, 7567999, 7834997, 8962082, 11750882].
3-Hydroxyoctadecanoyl-[acp] is used to produce (2E)-Octadecenoyl-[acp] [PMID 7567999]; 3-Oxostearoyl-[acp] [PMID 4452359, 6137188, 7567999, 7834997, 8962082, 11750882].